Subunit: MCOLN3
Organism: Homo sapiens

Complexes listed under this subunit:
1. MCOLN3 x4 [PDB; PDB:6aye, PDB:6ayg, PDB:6ayf]